SEED subsystem: Archaeal lipids

Functional roles, each with the reactions it catalyses.

Acetyl-CoA acetyltransferase (EC 2.3.1.9)
  rxn00178: 2 Acetyl-CoA <=> CoA + Acetoacetyl-CoA
  rxn00874: Acetyl-CoA + Butyryl-CoA <=> CoA + 3-Oxohexanoyl-CoA
Hydroxymethylglutaryl-CoA synthase (EC 2.3.3.10)
  rxn01454: H2O + Acetyl-CoA + Acetoacetyl-CoA => CoA + H+ + HMG-CoA
3-hydroxy-3-methylglutaryl-coenzyme A reductase (EC 1.1.1.34)
  rxn01501: 2 NADP + CoA + Mevalonic acid <=> 2 NADPH + 2 H+ + HMG-CoA
Mevalonate kinase (EC 2.7.1.36)
  rxn01607: ATP + Mevalonic acid <=> ADP + H+ + 5-phosphomevalonate
Phosphomevalonate kinase (EC 2.7.4.2)
  rxn02322: ATP + H+ + 5-phosphomevalonate <=> ADP + 5-diphosphomevalonate
Diphosphomevalonate decarboxylase (EC 4.1.1.33)
  rxn00829: ATP + 5-diphosphomevalonate => ADP + Phosphate + CO2 + H+ + Isopentenyldiphosphate
Isopentenyl-diphosphate delta-isomerase (EC 5.3.3.2)
  rxn00830: Isopentenyldiphosphate <=> DMAPP
Isopentenyl-diphosphate delta-isomerase, FMN-dependent (EC 5.3.3.2)
  rxn00830: Isopentenyldiphosphate <=> DMAPP
(2E,6E)-farnesyl diphosphate synthase (EC 2.5.1.10)
  rxn01213: Isopentenyldiphosphate + DMAPP => PPi + Geranyldiphosphate
  rxn01466: Isopentenyldiphosphate + Geranyldiphosphate => PPi + Farnesyldiphosphate
Dimethylallyltransferase (EC 2.5.1.1)
  rxn01213: Isopentenyldiphosphate + DMAPP => PPi + Geranyldiphosphate
  rxn01466: Isopentenyldiphosphate + Geranyldiphosphate => PPi + Farnesyldiphosphate
Geranylgeranyl diphosphate synthase (EC 2.5.1.29)
  rxn01213: Isopentenyldiphosphate + DMAPP => PPi + Geranyldiphosphate
  rxn01466: Isopentenyldiphosphate + Geranyldiphosphate => PPi + Farnesyldiphosphate
  rxn01486: Isopentenyldiphosphate + Farnesyldiphosphate => PPi + Geranylgeranyl diphosphate

Class: Fatty Acids, Lipids, and Isoprenoids > Isoprenoids